KT 5720
Bos taurus, Comparative Toxicogenomics Database, MeSH C057416

Interactions in context:
- KT 5720 inhibits the reaction [PRKACA protein results in increased phosphorylation of SNAP25 protein] (PMID 14766180)
